Biosynthesis of siderophore group nonribosomal peptides (KEGG pathway)

4 reactions in ModelSEED biochemistry, ordered through shared intermediates.

1. Chorismate <=> Isochorismate
  chorismate hydroxymutase, rxn01258; EC 5.4.4.2, 5.4.99.6; dG'0 0.2 +/- 0.1 kcal/mol (openTECR)
2. H2O + Isochorismate => Pyruvate + 2,3-Dihydroxy-2,3-dihydrobenzoate
  Isochorismate pyruvate-hydrolase, rxn02177; EC 3.3.2.1; dG'0 -10.5 +/- 0.7 kcal/mol (eQuilibrator)
3. NAD + 2,3-Dihydroxy-2,3-dihydrobenzoate => NADH + H+ + 2,3-Dihydroxybenzoate
  2,3-dihydro-2,3-dihydroxybenzoate:NAD+ oxidoreductase, rxn01094; EC 1.3.1.28
4. Isochorismate => Pyruvate + SALC
  isochorismate pyruvate-lyase (salicylate-forming), rxn04454; EC 4.2.99.21

Contained in: Biosynthesis of secondary metabolites